Pathway figure: Single-base resolution mapping of 5-hydroxymethylcytosine modifications in hippocampus of Alzheimer’s disease subjects
Paper: Single-base resolution mapping of 5-hydroxymethylcytosine modifications in hippocampus of Alzheimer’s disease subjects. Elizabeth M. Ellison, et al. J Mol Neurosci. ;63(2):185-197. PMC5909840, Figure 2
Text mining of the figure suggests these Homo sapiens genes: ACTA2, ACTA1, WNT2, ACTG1, WNT1, ACTG2, WNT3, ACTB, ACTC1, WNT10A, WNT5B, WNT3A, WNT5A, WNT6, NOTCH1, WNT7A, WNT7B, NCAM1, NOTCH3, WNT2B, WNT9A, WNT9B, WNT8A, NOTCH4, WNT16, WNT4, NOTCH2, WNT8B, WNT10B, WNT11

Caption: Using Reactome FI, a gene network was created using 322 genes with significant alterations in 5-hmC. Linker genes are shown as diamonds, while the 322 target genes are depicted with circles (a). The network was clustered into six modules and pathway enrichment analysis was performed. To correct for multiple comparisons, false discovery rate p values were calculated (p < 0.05). Significantly enriched pathways within each module are listed with p values (b). Like terms were combined (Neurodegenerative disease: Huntington disease, Parkinson’s disease, and AD; Synapse signaling: dopaminergic, serotoninergic, cholinergic, and glutamatergic synapse signaling) and the least significant FDR was reported (╪).
